MNXR160980: Phospholipase A2 (18:2(9Z,12Z)/18:3(6Z,9Z,12Z)) (phosphatidylethanolamine)

Reaction: 1-18:2(9Z,12Z)-2-lysophosphatidylethanolamine (MNXM1091656) + (6Z,9Z,12Z)-octadecatrienoate (MNXM3995) = Phosphatidylethanolamine(18:2(9Z,12Z)/18:3(6Z,9Z,12Z)) (MNXM1093894) + H2O (WATER)
Not balanced or not checked.

The same reaction in each source database:
- BiGG PLA2PE_LNA_GLNA_c (Phospholipase A2 (18:2(9Z,12Z)/18:3(6Z,9Z,12Z)) (phosphatidylethanolamine)): H+ + Gamma-linolenic acid + 1-18:2(9Z,12Z)-2-lysophosphatidylethanolamine = H2O H2O + Phosphatidylethanolamine(18:2(9Z,12Z)/18:3(6Z,9Z,12Z))
